MNXR130805: D-stereospecific aminopeptidase

Reaction: D-alanine + NH4(+) = 1,2-diaminopropanoate + H2O
Mass and charge balanced.
Compounds:
- D-alanine (MNXM1105731; chebi:57416), C3H7NO2, charge 0, SMILES C[C@@H]([NH3+])C(=O)[O-]
- NH4(+) (MNXM729302; chebi:28938), H4N, charge 1, SMILES [H][N+]([H])([H])[H]
- 1,2-diaminopropanoate (MNXM32130; metacycM:CPD0-1578), C3H9N2O, charge 1, SMILES CC([NH3+])C(N)=O
- H2O (WATER; mnx:WATER), H2O, charge 0, SMILES [H]O[H]
EC numbers: 3.4.11.19 (D-stereospecific aminopeptidase)

The same reaction in each source database:
- SABIO-RK 11804: H2O + D-Alaninamide = NH3 + D-Alanine
